MK 2206
Mus musculus, Comparative Toxicogenomics Database, MeSH C548887

MK 2206 results in decreased phosphorylation of protein:
- Mapk1, Mapk3 (PMID 30723155)
- Akt1 (PMID 22949526)
- Creb1 (PMID 35259346)

MK 2206 results in decreased expression of mRNA:
- Snai1, Zeb2 (PMID 30723155)
- Hsd3b (PMID 35259346)

MK 2206 results in increased expression of mRNA:
- Cdh1, Zeb1 (PMID 30723155)

MK 2206 results in decreased expression of protein:
- Cyp11a1, Hsd3b (PMID 35259346)

MK 2206 results in decreased expression of protein modified form:
- Rps6 (PMID 29384525)

Interactions in context:
- icariin inhibits the reaction [MK 2206 results in decreased phosphorylation of AKT1 protein] (PMID 35259346)
- LEPR affects the reaction [MK 2206 results in decreased phosphorylation of AKT1 protein] (PMID 22949526)
- MK 2206 inhibits the reaction [AKT activator SC79 inhibits the reaction [Dibutyl Phthalate results in decreased phosphorylation of AKT1 protein]] (PMID 30952838)
- MK 2206 inhibits the reaction [Dexamethasone results in increased phosphorylation of BAD protein] (PMID 30878453)
- MK 2206 inhibits the reaction [AKT activator SC79 inhibits the reaction [Dibutyl Phthalate results in increased expression of BAX protein]] (PMID 30952838)
- MK 2206 inhibits the reaction [AKT activator SC79 inhibits the reaction [Dibutyl Phthalate results in decreased expression of BCL2 protein]] (PMID 30952838)
- [mirdametinib co-treated with MK 2206] results in increased expression of BID mRNA (PMID 28691888)
- [mirdametinib co-treated with MK 2206] results in increased expression of BID protein modified form (PMID 28691888)
- MK 2206 inhibits the reaction [AKT activator SC79 inhibits the reaction [Dibutyl Phthalate results in increased cleavage of CASP3 protein]] (PMID 30952838)
- MK 2206 inhibits the reaction [Dexamethasone results in increased cleavage of CASP3 protein] (PMID 30878453)
- [MK 2206 co-treated with U 0126] results in increased expression of CDH1 mRNA (PMID 30723155)
- MK 2206 inhibits the reaction [Endrin results in increased expression of CEBPD mRNA] (PMID 34801515)
- icariin inhibits the reaction [MK 2206 results in decreased phosphorylation of CREB1 protein] (PMID 35259346)
- icariin inhibits the reaction [MK 2206 results in decreased expression of CYP11A1 protein] (PMID 35259346)
- [MK 2206 co-treated with icariin] results in increased expression of CYP11A1 mRNA (PMID 35259346)
- [MK 2206 co-treated with U 0126] results in decreased expression of FN1 mRNA (PMID 30723155)
- MK 2206 inhibits the reaction [AKT activator SC79 inhibits the reaction [Dibutyl Phthalate results in increased expression of H2AX protein]] (PMID 30952838)
- icariin inhibits the reaction [MK 2206 results in decreased expression of HSD3B mRNA] (PMID 35259346)
- icariin inhibits the reaction [MK 2206 results in decreased expression of HSD3B protein] (PMID 35259346)
- MK 2206 inhibits the reaction [INS1 protein results in increased phosphorylation of SLC12A3 protein] (PMID 22949526)
- MK 2206 inhibits the reaction [8-(4-chlorophenylthio)-2'-O-methyladenosine-3',5'-monophosphate acetoxymethyl ester analog results in increased secretion of LEP protein] (PMID 27381457)
- U 0126 promotes the reaction [MK 2206 results in decreased phosphorylation of MAPK1 protein] (PMID 30723155)
- U 0126 promotes the reaction [MK 2206 results in decreased phosphorylation of MAPK3 protein] (PMID 30723155)
- MK 2206 inhibits the reaction [AKT activator SC79 inhibits the reaction [Dibutyl Phthalate results in decreased phosphorylation of MTOR protein]] (PMID 30952838)
- MTOR gene mutant form promotes the reaction [MK 2206 results in decreased expression of RPS6 protein modified form] (PMID 29384525)
- MK 2206 inhibits the reaction [Endrin results in increased expression of PPARG mRNA] (PMID 34801515)
- [U 0126 co-treated with MK 2206] results in decreased expression of SNAI1 mRNA (PMID 30723155)
- [U 0126 co-treated with MK 2206] results in decreased expression of SNAI2 mRNA (PMID 30723155)
- [mirdametinib co-treated with MK 2206] results in increased expression of and results in increased phosphorylation of TRP53 protein (PMID 28691888)
- [U 0126 co-treated with MK 2206] results in increased expression of ZEB1 mRNA (PMID 30723155)
- [U 0126 co-treated with MK 2206] results in decreased expression of ZEB2 mRNA (PMID 30723155)

Effects on cell and tissue processes:
- MK 2206 inhibits the reaction [MTOR gene mutant form results in increased activation of protein kinase B activity], in Pancreas, Cell Line, Tumor (PMID 29384525)
- MK 2206 results in decreased activation of protein kinase B activity, in Pancreas, Cell Line, Tumor (PMID 29384525)
- MK 2206 inhibits the reaction [AKT activator SC79 inhibits the reaction [Dibutyl Phthalate results in increased apoptotic process]], in Spermatocytes, Cell Line, Transformed (PMID 30952838)
- MK 2206 inhibits the reaction [AKT activator SC79 inhibits the reaction [Dibutyl Phthalate results in increased apoptotic process]], in Testis (PMID 30952838)
- MK 2206 inhibits the reaction [CALM4 protein results in increased cell chemotaxis], in Aorta, Myocytes, Smooth Muscle (PMID 36395561)
- [nuciferine co-treated with MK 2206] inhibits the reaction [CALM4 protein results in increased cell chemotaxis], in Aorta, Myocytes, Smooth Muscle (PMID 36395561)
- MK 2206 inhibits the reaction [AKT activator SC79 inhibits the reaction [Dibutyl Phthalate results in decreased cell population proliferation]], in Spermatocytes, Cell Line, Transformed (PMID 30952838)
- MK 2206 inhibits the reaction [AKT activator SC79 inhibits the reaction [Dibutyl Phthalate results in decreased cell population proliferation]], in Testis (PMID 30952838)
- MK 2206 inhibits the reaction [CALM4 protein results in increased cell population proliferation], in Aorta, Myocytes, Smooth Muscle (PMID 36395561)
- [nuciferine co-treated with MK 2206] inhibits the reaction [CALM4 protein results in increased cell population proliferation], in Aorta, Myocytes, Smooth Muscle (PMID 36395561)
- MK 2206 inhibits the reaction [AKT activator SC79 inhibits the reaction [Dibutyl Phthalate results in decreased cellular metabolic process]], in Spermatocytes, Cell Line, Transformed (PMID 30952838)
- MK 2206 inhibits the reaction [CALM4 protein results in increased cellular metabolic process], in Aorta, Myocytes, Smooth Muscle (PMID 36395561)
- MK 2206 inhibits the reaction [AKT activator SC79 inhibits the reaction [[Dibutyl Phthalate results in increased DNA modification] which results in increased abundance of 8-Hydroxy-2'-Deoxyguanosine]], in Spermatocytes, Cell Line, Transformed (PMID 30952838)
- MK 2206 inhibits the reaction [AKT activator SC79 inhibits the reaction [[Dibutyl Phthalate results in increased DNA modification] which results in increased abundance of 8-Hydroxy-2'-Deoxyguanosine]], in Testis (PMID 30952838)
- MK 2206 inhibits the reaction [AKT activator SC79 inhibits the reaction [Dibutyl Phthalate affects male gonad development]], in Testis (PMID 30952838)
- MK 2206 inhibits the reaction [cyanoginosin LR results in increased negative regulation of apoptotic process], in Ureter, Urothelium, Cell Line (PMID 36115647)
- MK 2206 inhibits the reaction [AKT activator SC79 inhibits the reaction [1-Methyl-4-phenylpyridinium results in increased negative regulation of cell population proliferation]], in Dopaminergic Neurons, Cells, Cultured (PMID 31342299)
- MK 2206 promotes the reaction [1-Methyl-4-phenylpyridinium results in increased negative regulation of cell population proliferation], in Dopaminergic Neurons, Cells, Cultured (PMID 31342299)
- MK 2206 promotes the reaction [sapanisertib results in increased negative regulation of cell population proliferation], in Pancreas, Cell Line, Tumor (PMID 29384525)
- MK 2206 inhibits the reaction [cyanoginosin LR results in increased positive regulation of urothelial cell proliferation], in Ureter, Urothelium, Cell Line (PMID 36115647)
- MK 2206 inhibits the reaction [AKT activator SC79 inhibits the reaction [[Dibutyl Phthalate affects spermatogenesis] which results in decreased sperm motility]], in Testis (PMID 30952838)
- MK 2206 inhibits the reaction [AKT activator SC79 inhibits the reaction [Dibutyl Phthalate results in decreased sperm motility]], in Testis (PMID 30952838)
- icariin inhibits the reaction [[MK 2206 affects testosterone secretion] which results in decreased secretion of Testosterone], in Leydig Cells, Cells, Cultured (PMID 35259346)
- MK 2206 affects testosterone secretion, in Leydig Cells, Cells, Cultured (PMID 35259346)
- [MK 2206 affects testosterone secretion] which results in decreased secretion of Testosterone, in Leydig Cells, Cells, Cultured (PMID 35259346)
- MK 2206 inhibits the reaction [Endrin affects triglyceride transport], in 3T3-L1 Cells (PMID 34801515)
- MK 2206 inhibits the reaction [CALM4 protein results in increased wound healing, spreading of cells], in Aorta, Myocytes, Smooth Muscle (PMID 36395561)
- [nuciferine co-treated with MK 2206] inhibits the reaction [CALM4 protein results in increased wound healing, spreading of cells], in Aorta, Myocytes, Smooth Muscle (PMID 36395561)
